CCT3: pathway-derived functional interactions
Reactome functional interaction network. Organism: Homo sapiens.

CCT3 acts on [activation] BBIP1, BBS1, BBS2, BBS4, BBS5, BBS7, BBS9, TTC8.
CCT3 is functionally linked, without direction, to [same complex, shared input] ACTB, CCNE1, DCAF7, GNB1, GNB2, GNB3, GNB4, GNB5, HDAC3, PDCL, RGS7, RGS9, SPHK1, STAT3, TP53, TUBA1A, TUBA1C, TUBA3D, TUBA4A, TUBB1, TUBB2A, TUBB2B, TUBB3, TUBB4A, TUBB4B, TUBB6, WRAP53.
CCT3 is functionally linked, without direction, to [same complex] BBS10, BBS12, CCT2, CCT4, CCT5, CCT6A, CCT7, CCT8, MKKS, TCP1, TUBA1B, TUBA3E, TUBA4B, TUBA8, TUBAL3.
CCT3 is functionally linked, without direction, to [shared input] PFDN1, PFDN2, PFDN4, PFDN5, PFDN6, VBP1.